A KEGG ortholog group

Pathways
* Two-component system (map02020)

Functional classification
* KEGG Orthology (KO) > Brite Hierarchies > Protein families: signaling and cellular processes > Secretion system
* Secretion system > Type II secretion system > Tight adherence (Tad) export apparatus

Name of this ortholog: tight adherence protein G
KEGG ortholog K27080
Symbol: tadG

Genes in model organisms
* Pseudomonas aeruginosa PAO1: tadG

Cross-references
* COG: COG4655

References
* Bernard CS et al. Organization and PprB-dependent control of the Pseudomonas aeruginosa tad Locus, involved in Flp pilus biology. J Bacteriol 191:1961-73 (2009) doi:10.1128/JB.01330-08
